# FMO5 (Flavin-containing monooxygenase 5, P49326), Homo sapiens

Lipid metabolism enzyme curated in SwissLipids (SLP:000001774). Curated reactions: 8.

- 1 NADPH + 1 heptan-2-one + 1 O2 + 1 H+ => 1 H2O + 1 NADP+ + 1 pentyl acetate [RHEA:54837]
- 1 octan-3-one + 1 NADPH + 1 H+ + 1 O2 => 1 pentyl propanoate + 1 H2O + 1 NADP+ [RHEA:54841]
- 1 octan-3-one + 1 H+ + 1 O2 + 1 NADPH => 1 NADP+ + 1 H2O + 1 ethyl hexanoate [RHEA:54857]
- 1 NADPH + 1 H+ + 1 O2 + 1 hexan-3-one => 1 H2O + 1 NADP+ + 1 ethyl butanoate [RHEA:54845]
- 1 H+ + 1 hexan-3-one + 1 O2 + 1 NADPH => 1 propyl propanoate + 1 H2O + 1 NADP+ [RHEA:54849]
- 1 NADPH + 1 H+ + 1 heptan-4-one + 1 O2 => 1 propyl butanoate + 1 NADP+ + 1 H2O [RHEA:54853]
- 1 H+ + 1 O2 + 1 geranial + 1 NADPH => 1 H2O + 1 (1E)-2,6-dimethylhepta-1,5-dien-1-yl formate + 1 NADP+ [RHEA:54861]
- 1 sulcatone + 1 NADPH + 1 O2 + 1 H+ => 1 4-methylpent-3-en-1-yl acetate + 1 NADP+ + 1 H2O [RHEA:54865]